Organisms with evidence: Pseudomonas sp. WBC-3, Pseudomonas sp. 1-7, Pseudomonas fluorescens, Sphingobium indicum, Paraburkholderia phenoliruptrix, Cupriavidus pinatubonensis JMP134, Pseudomonas knackmussii, Corynebacterium glutamicum ATCC 13032, Rhizobium sp. MTP-10005, Rhodococcus jostii RHA1, Rhodococcus opacus, Pseudomonas sp. P51, Sphingobium chlorophenolicum, Hydrogenophaga intermedia
Source: MetaCyc
The source copy stores no step order; order and directions below are inferred from shared metabolites.

Reactions in order:
1. 4-nitrophenol + oxygen + NAD(P)H + H+ => 1,4-benzoquinone + nitrite + H2O + NAD(P)+ (EC 1.14.13.167)
   enzyme: 4-nitrophenol 4-monooxygenase [Pseudomonas sp. WBC-3], encoded by pnpA (C1I201); cofactors: FAD
2. H+ + 1,4-benzoquinone + NADPH <=> hydroquinone + NADP+ (EC 1.6.5.6)
   enzyme: 4-benzoquinone reductase [Pseudomonas sp. WBC-3], encoded by pnpB (C1I202); cofactors: FMN
3. hydroquinone + oxygen => (2Z,4E)-4-hydroxy-6-oxohexa-2,4-dienoate + H+ (EC 1.13.11.66)
   enzyme: hydroquinone 1,2-dioxygenase [Pseudomonas sp. 1-7], encoded by pdcE (D2STN1) + pdcD (D2STN2)
   enzyme: hydroquinone 1,2-dioxygenase [Pseudomonas fluorescens], encoded by hapD (B1GRL9) + HapC (B1GRL8); activated by Fe2+; inhibited by 4-hydroxybenzoate (competitive), o-phenanthroline, 2,2'-dipyridyl, hydrogen peroxide
   enzyme: hydroquinone 1,2-dioxygenase [Sphingobium japonicum], encoded by linE (SJA_P1-01430)
   enzyme: hydroquinone dioxygenase, encoded by pnpC2 (C6FI41) + pnpC1 (C6FI40)
4. (2Z,4E)-4-hydroxy-6-oxohexa-2,4-dienoate + NAD+ + H2O => 2-maleylacetate + NADH + 2 H+ (EC 1.2.1.61)
   enzyme: 4-hydroxymuconic-semialdehyde dehydrogenase [Pseudomonas sp. 1-7], encoded by pdcG (D2STN3)
   enzyme: 4-hydroxymuconic-semialdehyde dehydrogenase, encoded by pnpD (C6FI42)
5. 2-maleylacetate + NAD(P)H + H+ => 3-oxoadipate + NAD(P)+ (EC 1.3.1.32)
   enzyme: maleylacetate reductase, encoded by pnpE (C1I208)
   enzyme: maleylacetate reductase [Burkholderia phenoliruptrix], encoded by tftE (Q45072)
   enzyme: 2-maleylacetate reductase [Ralstonia eutropha], encoded by tcpD (Q471H8)
   enzyme: maleylacetate reductase [Sphingobium japonicum], encoded by linF (SJA_C2-04820)
   enzyme: 2-maleylacetate reductase, encoded by clcE
   enzyme: maleylacetate reductase [Pseudomonas knackmussii], encoded by clcE (O30847)
   enzyme: maleylacetate reductase [Ralstonia eutropha], encoded by tfdFI (Reut_D6463)
   enzyme: maleylacetate reductase [Corynebacterium glutamicum], encoded by Cgl1159 (Q8NR93), Cgl3057 (Q8NL91)
   enzyme: maleylacetate reductase [Rhizobium sp. MTP-10005], encoded by graC (A1IIX4)
   enzyme: maleylacetate reductase [Rhodococcus jostii], encoded by tsdD (Q0SFL7)
   enzyme: maleylacetate reductase [Rhodococcus opacus], encoded by macA (O84992)
   enzyme: 2-maleylacetate reductase [Pseudomonas sp. P51], encoded by tcbF (P27101)
   enzyme: maleylacetate reductase [Sphingobium chlorophenolicum], encoded by pcpE (Q8KN40)
   enzyme: 2-maleylacetate reductase [Hydrogenophaga intermedia], encoded by MAR

Genes (25): pnpA, pnpB, pdcE, pdcD, hapD, HapC, linE, pnpC2, pnpC1, pdcG, pnpD, pnpE, tftE, tcpD, linF, clcE, tfdFI, Cgl1159, graC, tsdD, macA, tcbF, pcpE, Cgl3057, MAR

This is the pathway 4-nitrophenol degradation I

Identifier: PWY-5487
Synonyms: p-nitrophenol degradation I
Pathway class: 4-Nitrophenol Degradation
Expected taxonomic range: Pseudomonadota
Key reactions: 4-nitrophenol 4-monooxygenase
